Curated chemical-gene interactions, Comparative Toxicogenomics Database (part 3 of 6)
Organism: Mus musculus

- [APOE gene mutant form affects the susceptibility to the compound] which results in increased expression of OCIAD2 mRNA (PMID 24096154)
- [APOE gene mutant form affects the susceptibility to the compound] which results in increased expression of PA2G4 mRNA (PMID 24096154)
- [APOE gene mutant form affects the susceptibility to the compound] which results in increased expression of PER3 mRNA (PMID 24096154)
- [APOE gene mutant form affects the susceptibility to the compound] which results in increased expression of PF4 mRNA (PMID 24096154)
- [APOE gene mutant form affects the susceptibility to the compound] which results in increased expression of PIGR mRNA (PMID 24096154)
- [APOE gene mutant form affects the susceptibility to the compound] which results in increased expression of SERPINA3N mRNA (PMID 24096154)
- [APOE gene mutant form affects the susceptibility to the compound] which results in increased expression of SRXN1 mRNA (PMID 24096154)
- [APOE gene mutant form affects the susceptibility to the compound] which results in increased expression of SULF2 mRNA (PMID 24096154)
- [APOE gene mutant form affects the susceptibility to the compound] which results in increased expression of TIMP1 mRNA (PMID 24096154)
- [APOE gene mutant form affects the susceptibility to the compound] which results in increased expression of TIMP1 protein (PMID 24096154)
- [APOE gene mutant form affects the susceptibility to the compound] which results in increased expression of TNF protein (PMID 24096154)
- [APOE gene mutant form affects the susceptibility to the compound] which results in increased expression of VCAM1 mRNA (PMID 24096154)
- [APOE gene mutant form affects the susceptibility to the compound] which results in increased expression of VCAM1 protein (PMID 24096154)
- [APOE gene mutant form affects the susceptibility to the compound] which results in increased expression of VEGFA protein (PMID 24096154)
- [APOE gene mutant form affects the susceptibility to the compound] which results in increased expression of VWF protein (PMID 24096154)
- [APOE gene mutant form affects the susceptibility to the compound] which results in increased expression of WNT5A mRNA (PMID 24096154)
- the compound deficiency inhibits the reaction [[APOE gene mutant form affects the susceptibility to the compound] which results in decreased expression of PLAT mRNA] (PMID 24096154)
- the compound deficiency inhibits the reaction [[APOE gene mutant form affects the susceptibility to the compound] which results in increased expression of CCL12 protein] (PMID 24096154)
- the compound deficiency inhibits the reaction [[APOE gene mutant form affects the susceptibility to the compound] which results in increased expression of CCL19 protein] (PMID 24096154)
- the compound deficiency inhibits the reaction [[APOE gene mutant form affects the susceptibility to the compound] which results in increased expression of CCL2 protein] (PMID 24096154)
- the compound deficiency inhibits the reaction [[APOE gene mutant form affects the susceptibility to the compound] which results in increased expression of CCL4 protein] (PMID 24096154)
- the compound deficiency inhibits the reaction [[APOE gene mutant form affects the susceptibility to the compound] which results in increased expression of CCL7 protein] (PMID 24096154)
- the compound deficiency inhibits the reaction [[APOE gene mutant form affects the susceptibility to the compound] which results in increased expression of CCL9 protein] (PMID 24096154)
- the compound deficiency inhibits the reaction [[APOE gene mutant form affects the susceptibility to the compound] which results in increased expression of CD86 protein] (PMID 24096154)
- the compound deficiency inhibits the reaction [[APOE gene mutant form affects the susceptibility to the compound] which results in increased expression of CRP protein] (PMID 24096154)
- the compound deficiency inhibits the reaction [[APOE gene mutant form affects the susceptibility to the compound] which results in increased expression of CSF1 protein] (PMID 24096154)
- the compound deficiency inhibits the reaction [[APOE gene mutant form affects the susceptibility to the compound] which results in increased expression of CSF2 protein] (PMID 24096154)
- the compound deficiency inhibits the reaction [[APOE gene mutant form affects the susceptibility to the compound] which results in increased expression of CXCL10 protein] (PMID 24096154)
- the compound deficiency inhibits the reaction [[APOE gene mutant form affects the susceptibility to the compound] which results in increased expression of CXCL2 protein] (PMID 24096154)
- the compound deficiency inhibits the reaction [[APOE gene mutant form affects the susceptibility to the compound] which results in increased expression of CXCL5 protein] (PMID 24096154)
- the compound deficiency inhibits the reaction [[APOE gene mutant form affects the susceptibility to the compound] which results in increased expression of F3 protein] (PMID 24096154)
- the compound deficiency inhibits the reaction [[APOE gene mutant form affects the susceptibility to the compound] which results in increased expression of FGF2 protein] (PMID 24096154)
- the compound deficiency inhibits the reaction [[APOE gene mutant form affects the susceptibility to the compound] which results in increased expression of FGF9 protein] (PMID 24096154)
- the compound deficiency inhibits the reaction [[APOE gene mutant form affects the susceptibility to the compound] which results in increased expression of ICAM1 protein] (PMID 24096154)
- the compound deficiency inhibits the reaction [[APOE gene mutant form affects the susceptibility to the compound] which results in increased expression of IFNG protein] (PMID 24096154)
- the compound deficiency inhibits the reaction [[APOE gene mutant form affects the susceptibility to the compound] which results in increased expression of IL11 protein] (PMID 24096154)
- the compound deficiency inhibits the reaction [[APOE gene mutant form affects the susceptibility to the compound] which results in increased expression of IL18 protein] (PMID 24096154)
- the compound deficiency inhibits the reaction [[APOE gene mutant form affects the susceptibility to the compound] which results in increased expression of IL1A protein] (PMID 24096154)
- the compound deficiency inhibits the reaction [[APOE gene mutant form affects the susceptibility to the compound] which results in increased expression of IL6 protein] (PMID 24096154)
- the compound deficiency inhibits the reaction [[APOE gene mutant form affects the susceptibility to the compound] which results in increased expression of IL7 protein] (PMID 24096154)
- the compound deficiency inhibits the reaction [[APOE gene mutant form affects the susceptibility to the compound] which results in increased expression of ITGAM protein] (PMID 24096154)
- the compound deficiency inhibits the reaction [[APOE gene mutant form affects the susceptibility to the compound] which results in increased expression of KITL protein] (PMID 24096154)
- the compound deficiency inhibits the reaction [[APOE gene mutant form affects the susceptibility to the compound] which results in increased expression of MMP9 protein] (PMID 24096154)
- the compound deficiency inhibits the reaction [[APOE gene mutant form affects the susceptibility to the compound] which results in increased expression of TIMP1 protein] (PMID 24096154)
- the compound deficiency inhibits the reaction [[APOE gene mutant form affects the susceptibility to the compound] which results in increased expression of TNF protein] (PMID 24096154)
- the compound deficiency inhibits the reaction [[APOE gene mutant form affects the susceptibility to the compound] which results in increased expression of VCAM1 protein] (PMID 24096154)
- the compound deficiency inhibits the reaction [[APOE gene mutant form affects the susceptibility to the compound] which results in increased expression of VEGFA protein] (PMID 24096154)
- the compound deficiency inhibits the reaction [[APOE gene mutant form affects the susceptibility to the compound] which results in increased expression of VWF protein] (PMID 24096154)
- the compound promotes the reaction [APOE protein affects the susceptibility to Dietary Fats] (PMID 22659316)
- NFE2L2 protein inhibits the reaction [the compound affects the expression of AQP4 mRNA] (PMID 20133372)
- [the compound co-treated with RAF protein] results in increased expression of AREG mRNA (PMID 38245882)
- [the compound co-treated with RAF protein] results in increased expression of ARG2 mRNA (PMID 38245882)
- [the compound co-treated with RAF protein] results in increased expression of ARNT2 mRNA (PMID 38245882)
- NFE2L2 protein promotes the reaction [the compound affects the expression of ASF1B mRNA] (PMID 20133372)
- NFE2L2 protein inhibits the reaction [the compound affects the expression of ATP11A mRNA] (PMID 20133372)
- [the compound co-treated with RAF protein] results in increased expression of ATP13A4 mRNA (PMID 38245882)
- [the compound co-treated with RAF protein] results in increased expression of ATP6V0D2 mRNA (PMID 38245882)
- NFE2L2 protein affects the reaction [the compound affects the expression of AURKA mRNA] (PMID 20133372)
- NFE2L2 protein promotes the reaction [the compound affects the expression of AURKB mRNA] (PMID 20133372)
- [the compound co-treated with RAF protein] results in decreased expression of AVPR1A mRNA (PMID 38245882)
- [the compound co-treated with RAF protein] results in increased expression of B4GALT6 mRNA (PMID 38245882)
- [chrysene co-treated with the compound] results in increased expression of BAX protein (PMID 33345606)
- chrysene promotes the reaction [the compound results in increased expression of BAX protein] (PMID 33345606)
- the compound promotes the reaction [Palmitates results in increased expression of BAX protein] (PMID 29864471)
- [chrysene co-treated with the compound] results in decreased expression of BCL2 protein (PMID 33345606)
- chrysene promotes the reaction [the compound inhibits the reaction BCL2 protein] (PMID 33345606)
- the compound promotes the reaction [Palmitates results in decreased expression of BCL2 protein] (PMID 29864471)
- [Vehicle Emissions analog co-treated with Coal Tar analog co-treated with the compound analog] results in decreased expression of BCL2L15 mRNA (PMID 23274566)
- chloroquine diphosphate inhibits the reaction [the compound results in increased expression of BECN1 protein] (PMID 27037187)
- NFE2L2 protein promotes the reaction [the compound affects the expression of BIRC5 mRNA] (PMID 20133372)
- NFE2L2 protein affects the reaction [the compound affects the expression of BMAL1 mRNA] (PMID 20133372)
- [the compound co-treated with RAF protein] results in decreased expression of BMAL1 mRNA (PMID 38245882)
- Acetylcysteine inhibits the reaction [the compound analog results in increased cleavage of CASP1 protein] (PMID 28814068)
- FHL1 protein affects the reaction [the compound results in increased cleavage of CASP1 protein] (PMID 33872746)
- NLRP10 gene mutant form inhibits the reaction [the compound results in increased activity of CASP1 protein] (PMID 29501574)
- andrographolide inhibits the reaction [[the compound results in increased abundance of Particulate Matter] which results in increased cleavage of CASP3 protein] (PMID 37987454)
- chrysene promotes the reaction [the compound results in increased cleavage of CASP3 protein] (PMID 33345606)
- the compound affects the reaction [FHL1 protein affects the cleavage of CASP3 protein] (PMID 33872746)
- [the compound results in increased abundance of Particulate Matter] which results in increased cleavage of CASP3 protein (PMID 37987454)
- Acetylcysteine inhibits the reaction [the compound results in increased expression of CASP4 mRNA] (PMID 16137721)
- Emodin inhibits the reaction [the compound results in decreased activity of CAT protein] (PMID 26139382)
- CAVIN1 protein affects the reaction [the compound promotes the reaction [MDM2 protein binds to CAV1 protein]] (PMID 21705337)
- the compound promotes the reaction [CAVIN1 protein binds to CAV1 protein] (PMID 21705337)
- the compound promotes the reaction [MDM2 protein binds to CAV1 protein] (PMID 21705337)
- CAVIN1 protein affects the reaction [the compound results in increased expression of CDKN1A protein] (PMID 21705337)
- [the compound co-treated with RAF protein] results in increased expression of CBLN1 mRNA (PMID 38245882)
- the compound results in increased expression of and results in increased secretion of CCL11 protein (PMID 26609137)
- the compound results in increased expression of and results in increased secretion of CCL12 protein (PMID 26609137)
- NFE2L2 protein affects the reaction [the compound affects the expression of CCL2 mRNA] (PMID 20133372)
- NLRP10 gene mutant form inhibits the reaction [the compound results in increased expression of CCL2 protein] (PMID 29501574)
- the compound results in increased expression of and results in increased secretion of CCL2 protein (PMID 24752502, 26609137)
- NFE2L2 protein promotes the reaction [the compound affects the expression of CCL20 mRNA] (PMID 20133372)
- the compound results in increased expression of and results in increased secretion of CCL20 protein (PMID 24752502)
- NFE2L2 protein affects the reaction [the compound affects the expression of CCL3 mRNA] (PMID 20133372)
- NFE2L2 protein affects the reaction [the compound affects the expression of CCL5 mRNA] (PMID 20133372)
- NLRP10 gene mutant form inhibits the reaction [the compound results in increased expression of CCL5 mRNA] (PMID 29501574)
- NLRP10 gene mutant form inhibits the reaction [the compound results in increased expression of CCL5 protein] (PMID 29501574)
- NFE2L2 protein affects the reaction [the compound affects the expression of CCL6 mRNA] (PMID 20133372)
- [the compound co-treated with RAF protein] results in increased expression of CCL6 mRNA (PMID 38245882)
- the compound results in increased expression of and results in increased secretion of CCL7 protein (PMID 26609137)
- NFE2L2 protein promotes the reaction [the compound affects the expression of CCNA2 mRNA] (PMID 20133372)
- NFE2L2 protein affects the reaction [the compound affects the expression of CCNB2 mRNA] (PMID 20133372)
- [the compound co-treated with RAF protein] results in decreased expression of CCNJL mRNA (PMID 38245882)
- NLRP10 gene mutant form inhibits the reaction [the compound results in increased expression of CCR2 mRNA] (PMID 29501574)
- NLRP10 gene mutant form inhibits the reaction [the compound results in increased expression of CCR2 protein] (PMID 29501574)
- the compound promotes the reaction [Palmitates results in increased expression of CD14 mRNA] (PMID 29864471)
- NFE2L2 protein inhibits the reaction [the compound affects the expression of CD177 mRNA] (PMID 20133372)
- [the compound co-treated with RAF protein] results in increased expression of CD177 mRNA (PMID 38245882)
- [the compound co-treated with RAF protein] results in increased expression of CD200R4 mRNA (PMID 38245882)
- NLRP10 gene mutant form inhibits the reaction [the compound results in increased expression of CD4 mRNA] (PMID 29501574)
- NFE2L2 protein affects the reaction [the compound affects the expression of CD68 mRNA] (PMID 20133372)
- the compound promotes the reaction [Palmitates results in increased expression of CD68 mRNA] (PMID 29864471)
- NFE2L2 protein affects the reaction [the compound affects the expression of CD86 mRNA] (PMID 20133372)
- NLRP10 gene mutant form inhibits the reaction [the compound results in increased expression of CD8A mRNA] (PMID 29501574)
- NFE2L2 protein promotes the reaction [the compound affects the expression of CDCA3 mRNA] (PMID 20133372)
- NFE2L2 protein promotes the reaction [the compound affects the expression of CDCA5 mRNA] (PMID 20133372)
- NFE2L2 protein promotes the reaction [the compound affects the expression of CDCA8 mRNA] (PMID 20133372)
- andrographolide inhibits the reaction [the compound results in decreased expression of CDH1 protein] (PMID 31128153)
- [chrysene co-treated with the compound] results in decreased expression of CDH1 protein (PMID 33345606)
- chrysene promotes the reaction [the compound results in decreased expression of CDH1 protein] (PMID 33345606)
- Curcumin inhibits the reaction [the compound results in decreased expression of CDH1 mRNA] (PMID 26191140)
- Curcumin inhibits the reaction [the compound results in decreased expression of CDH1 protein] (PMID 26191140)
- shikonin inhibits the reaction [[the compound results in increased abundance of Particulate Matter] which results in decreased expression of CDH1 protein] (PMID 35787437)
- [the compound results in increased abundance of Particulate Matter] which results in decreased expression of CDH1 protein (PMID 35787437)
- andrographolide inhibits the reaction [the compound results in increased expression of CDH2 protein] (PMID 31128153)
- Curcumin inhibits the reaction [the compound results in increased expression of CDH2 mRNA] (PMID 26191140)
- Curcumin inhibits the reaction [the compound results in increased expression of CDH2 protein] (PMID 26191140)
- shikonin inhibits the reaction [[the compound results in increased abundance of Particulate Matter] which results in increased expression of CDH2 protein] (PMID 35787437)
- [the compound results in increased abundance of Particulate Matter] which results in increased expression of CDH2 protein (PMID 35787437)
- [the compound co-treated with RAF protein] results in decreased expression of CDH5 mRNA (PMID 38245882)
- [the compound co-treated with RAF protein] results in increased expression of CDK1 mRNA (PMID 38245882)
- NFE2L2 protein inhibits the reaction [the compound affects the expression of CDKN1A mRNA] (PMID 20133372)
- [the compound co-treated with RAF protein] results in decreased expression of CEP250 mRNA (PMID 38245882)
- NFE2L2 protein promotes the reaction [the compound affects the expression of CEP55 mRNA] (PMID 20133372)
- NFE2L2 protein promotes the reaction [the compound affects the expression of CES1 mRNA] (PMID 20133372)
- CFB gene mutant form results in decreased susceptibility to the compound (PMID 23825688)
- [the compound co-treated with RAF protein] results in increased expression of CFI mRNA (PMID 38245882)
- [the compound co-treated with RAF protein] results in decreased expression of CHAD mRNA (PMID 38245882)
- [the compound co-treated with RAF protein] results in decreased expression of CITED2 mRNA (PMID 38245882)
- NFE2L2 protein inhibits the reaction [the compound affects the expression of CLCA2 mRNA] (PMID 20133372)
- [the compound co-treated with RAF protein] results in increased expression of CLDN2 mRNA (PMID 38245882)
- the compound results in increased expression of and results in increased secretion of COL1A1 protein (PMID 22761892)
- [chrysene co-treated with the compound] results in increased expression of COL3A1 protein (PMID 33345606)
- chrysene promotes the reaction [the compound results in increased expression of COL3A1 protein] (PMID 33345606)
- [the compound co-treated with RAF protein] results in decreased expression of COX4I2 mRNA (PMID 38245882)
- NFE2L2 protein promotes the reaction [the compound affects the expression of CTSE mRNA] (PMID 20133372)
- [the compound co-treated with RAF protein] results in increased expression of CTSH mRNA (PMID 38245882)
- NFE2L2 protein affects the reaction [the compound affects the expression of CTSK mRNA] (PMID 20133372)
- [the compound co-treated with RAF protein] results in increased expression of CTSK mRNA (PMID 38245882)
- NFE2L2 protein affects the reaction [the compound affects the expression of CTSS mRNA] (PMID 20133372)
- 3-(pyridin-3-ylsulfonyl)-5-(trifluoromethyl)-2H-chromen-2-one inhibits the reaction [the compound results in increased expression of CXCL1 protein] (PMID 28790194)
- angiotensin I (1-7) inhibits the reaction [the compound results in increased expression of CXCL1 mRNA] (PMID 28960804)
- angiotensin I (1-7) inhibits the reaction [the compound results in increased expression of CXCL1 protein] (PMID 28960804)
- Buthionine Sulfoximine promotes the reaction [the compound results in increased secretion of and results in increased expression of CXCL1 protein] (PMID 26149495)
- Glutathione deficiency promotes the reaction [the compound results in increased secretion of and results in increased expression of CXCL1 protein] (PMID 26149495)
- NFE2L2 protein affects the reaction [the compound affects the expression of CXCL1 mRNA] (PMID 20133372)
- shikonin inhibits the reaction [[the compound results in increased abundance of Particulate Matter] which results in increased expression of CXCL1 protein] (PMID 35787437)
- [the compound results in increased abundance of Particulate Matter] which results in increased expression of CXCL1 protein (PMID 35787437)
- the compound results in increased expression of and results in increased secretion of CXCL1 protein (PMID 24752502)
- the compound results in increased secretion of and results in increased expression of CXCL1 protein (PMID 26149495)
- NFE2L2 protein affects the reaction [the compound affects the expression of CXCL10 mRNA] (PMID 20133372)
- MIR150 mRNA inhibits the reaction [the compound results in increased expression of CXCL15 protein] (PMID 29205062)
- NLRP10 gene mutant form inhibits the reaction [the compound results in increased expression of CXCL2 protein] (PMID 29501574)
- the compound results in increased expression of and results in increased secretion of CXCL2 protein (PMID 26609137)
- NFE2L2 protein affects the reaction [the compound affects the expression of CXCL5 mRNA] (PMID 20133372)
- the compound results in increased expression of and results in increased secretion of CXCL5 protein (PMID 24752502)
- andrographolide inhibits the reaction [the compound results in increased expression of CXCL8 mRNA] (PMID 31128153)
- andrographolide inhibits the reaction [the compound results in increased secretion of CXCL8 protein] (PMID 31128153)
- NFE2L2 protein affects the reaction [the compound affects the expression of CXCL9 mRNA] (PMID 20133372)
- NLRP10 gene mutant form inhibits the reaction [the compound results in increased expression of CXCR2 mRNA] (PMID 29501574)
- NLRP10 gene mutant form inhibits the reaction [the compound results in increased expression of CXCR2 protein] (PMID 29501574)
- CYBB protein affects the reaction [Particulate Matter promotes the reaction [the compound results in increased expression of EGR1 mRNA]] (PMID 22178768)
- CYBB protein affects the reaction [Particulate Matter promotes the reaction [the compound results in increased expression of IL6 mRNA]] (PMID 22178768)
- CYBB protein affects the reaction [Particulate Matter promotes the reaction [the compound results in increased expression of IL6 protein]] (PMID 22178768)
- CYBB protein affects the reaction [Particulate Matter promotes the reaction [the compound results in increased phosphorylation of MAPK1 protein]] (PMID 22178768)
- CYBB protein affects the reaction [Particulate Matter promotes the reaction [the compound results in increased phosphorylation of MAPK3 protein]] (PMID 22178768)
- CYBB protein affects the reaction [the compound promotes the reaction [Particulate Matter results in increased expression of EGR1 mRNA]] (PMID 22178768)
- CYBB protein affects the reaction [the compound promotes the reaction [Particulate Matter results in increased expression of IL6 mRNA]] (PMID 22178768)
- CYBB protein affects the reaction [the compound promotes the reaction [Particulate Matter results in increased expression of IL6 protein]] (PMID 22178768)
- CYBB protein affects the reaction [the compound promotes the reaction [Particulate Matter results in increased phosphorylation of MAPK1 protein]] (PMID 22178768)
- CYBB protein affects the reaction [the compound promotes the reaction [Particulate Matter results in increased phosphorylation of MAPK3 protein]] (PMID 22178768)
- CYBB protein affects the reaction [the compound results in increased expression of EGR1] (PMID 22178768)
- CYBB protein affects the reaction [the compound results in increased expression of IL6 mRNA] (PMID 22178768)
- CYBB protein affects the reaction [the compound results in increased expression of IL6 protein] (PMID 22178768)
- CYBB protein affects the reaction [the compound results in increased phosphorylation of MAPK1 protein] (PMID 22178768)
- CYBB protein affects the reaction [the compound results in increased phosphorylation of MAPK3 protein] (PMID 22178768)
- [Dietary Fats co-treated with the compound] results in increased activity of CYP1A1 protein (PMID 29688711)
- Fatty Acids, Omega-3 inhibits the reaction [the compound results in increased expression of CYP1A1 mRNA] (PMID 28115642)
- NFE2L2 protein affects the reaction [the compound affects the expression of CYP1A1 mRNA] (PMID 20133372)
- [the compound co-treated with RAF protein] results in increased expression of CYP1A1 mRNA (PMID 38245882)
- [Vehicle Emissions analog co-treated with Coal Tar analog co-treated with the compound analog] results in increased expression of CYP1A1 mRNA (PMID 22935520, 23274566)
- [Dietary Fats co-treated with the compound] results in increased activity of CYP1A2 protein (PMID 29688711)
- NFE2L2 protein inhibits the reaction [the compound affects the expression of CYP1B1 mRNA] (PMID 20133372)
- [the compound co-treated with RAF protein] results in increased expression of CYP1B1 mRNA (PMID 38245882)
- [Vehicle Emissions analog co-treated with Coal Tar analog co-treated with the compound analog] results in increased expression of CYP1B1 mRNA (PMID 22935520, 23274566)
- [Dietary Fats co-treated with the compound] results in decreased activity of CYP27A1 protein (PMID 29688711)
- [Dietary Fats co-treated with the compound] results in increased activity of CYP2A12 protein (PMID 29688711)
- [Dietary Fats co-treated with the compound] results in increased activity of CYP2A5 protein (PMID 29688711)
- [Dietary Fats co-treated with the compound] results in increased activity of CYP2B10 protein (PMID 29688711)

Compound: Tobacco Smoke Pollution (MeSH D014028)
